Automatic matches of the figure's words to Homo sapiens gene names (unchecked): SLC5A12, SLC5A8, MMP9, STAT3, VEGFA, ARG1

Caption: The role of lactic acid in macrophages during inflammation as a signaling molecule. Lactic acid communicates with macrophages by two main mechanisms: transporter-mediated (McT) or sodium-dependent co-transport (SLC5A8, SLC5A12), and receptor-mediated (GPR). Lactic acid employs a negative feedback mechanism to impede glycolysis. Lactic acid stimulates the Wnt/β-catenin and Yap/Taz signaling pathways and suppresses the NF-κB signaling pathway via binding to GPR receptors on the cell membrane. Lactic acid penetrates the nucleus and attaches to histone lysine residues, so directly stimulates the activation of M2 genes by histone lactylation. The figure was created using BioRender.com
Paper: Emerging Role of Extracellular pH in Tumor Microenvironment as a Therapeutic Target for Cancer Immunotherapy. Md Ataur Rahman, et al. Cells. 2024 Nov;13(22). PMC11592846, F4
Pathway figure: Lactic acid in macrophages during inflammation as a signaling molecule
